Text mining of the figure suggests these Homo sapiens genes: SLC2A4, SLC2A1

Caption: The pathway of muscle glycogen synthesis. GLUT 4 = glucose transporter 4; UDP = uridine 5′-diphosphate.
Paper: Etiology of Insulin Resistance. Kitt Falk Petersen, et al. Am J Med. ;119(5 Suppl 1):S10-S16. PMC2995525, Figure 1
Pathway figure: The pathway of muscle glycogen synthesis
